N(7)-methylguanine-tRNA biosynthesis in Nocardia farcinica (strain IFM 10152)

Class: tRNA modification

Member: tRNA (guanine-N(7)-)-methyltransferase, gene trmB (NFA_54840), UniProt Q5YNA5, EC 2.1.1.33
  guanosine(46) in tRNA + S-adenosyl-L-methionine = N(7)-methylguanosine(46) in tRNA + S-adenosyl-L-homocysteine [RHEA:42708]
  Evidence for the pathway: by sequence model
